Organism: Thermotoga maritima MSB8
Source: RegPrecise 3
Regulator type: RNA regulatory element
Size: 5 genes in 1 operons
Method: comparative genomics reconstruction; positions are relative to the first gene's start codon

Regulated operons:
Operon ribD-ribE-ribBA-ribH-TM1824
  Element: GATGTGGAGGTTATA... at -61 (score 115.1)
  ribD (TM1828): Diaminohydroxyphosphoribosylaminopyrimidine deaminase (EC 3.5.4.26) / 5-amino-6-(5-phosphoribosylamino)uracil reductase (EC 1.1.1.193)
  ribE (TM1827): Riboflavin synthase alpha chain (EC 2.5.1.9)
  ribBA (TM1826): 3,4-dihydroxy-2-butanone 4-phosphate synthase / GTP cyclohydrolase II (EC 3.5.4.25)
  ribH (TM1825): 6,7-dimethyl-8-ribityllumazine synthase (EC 2.5.1.9)
  TM1824: glycosyl transferase family protein

Regulon: FMN regulon
Biological process: Riboflavin biosynthesis
Effector: Flavin mononucleotide
Regulator family: RF00050
Regulog: FMN - Thermotogales
